Olfr714 (MGI:MGI:3030548)
GO-CAM causal activity model. Organism: Mus musculus.

Annotated activities:
- Or10a2 acts causally upstream of or within sensory perception of smell [sequence alignment: PMID 14611657]
- Or10a2 acts causally upstream of or within G protein-coupled receptor signaling pathway [sequence alignment: PMID 14611657]
- Or10a2 has olfactory receptor activity [sequence alignment: PMID 14611657]
Other statements:
- Or10a2 (located in membrane) [sequence alignment: PMID 14611657]